iJR904: Biomass and maintenance functions
Organism: Escherichia coli str. K-12 substr. MG1655
2 reactions.

reaction | equation | compartment | EC | gene rule | PMID
ATP maintenance requirement | ATP + H2O -> ADP + H+ + Phosphate | cytosol | 3.6.1.5, 3.6.3.34, 3.6.3.20, 3.6.3.53, 3.6.3.8, 3.6.3.32, 3.6.4.12, 3.6.3.48, 3.6.3.40, 3.6.3.9, 3.6.3.23, 3.6.3.22, 3.6.3.54, 3.6.3.1, 3.6.1.8, 3.6.3.29, 3.6.3.17, 3.6.3.50, 3.6.3.39, 3.6.3.19, 3.6.3.4, 3.6.3.35, 3.6.3.16, 3.6.4.4, 3.6.3.37, 3.6.4.8, 3.6.3.31, 3.6.3.6, 3.6.4.5, 3.6.3.52, 3.6.3.2, 3.6.3.14, 3.6.3.51, 3.6.3.25, 3.6.3.38, 3.6.3.33, 3.6.3.43, 3.6.4.10, 3.6.4.13, 3.6.3.3, 3.6.3.10, 3.6.3.24, 3.6.3.44, 3.6.3.15, 3.6.3.5, 3.6.1.3, 3.6.1.15, 3.6.4.2, 3.6.4.3, 3.6.3.42, 3.6.3.11, 3.6.3.28, 3.6.3.30, 3.6.4.1, 3.6.4.11, 3.6.3.47, 3.6.4.6, 3.6.3.36, 3.6.3.21, 3.6.3.12, 3.6.3.18, 3.6.3.26, 3.6.3.27, 3.6.3.7, 3.6.4.9, 3.6.4.7, 3.6.3.46, 3.6.3.41, 3.6.3.49 | - | -
BiomassEcoli | 0.05 5-Methyltetrahydrofolate + 5e-05 Acetyl-CoA + 0.488 L-Alanine + 0.001 AMP + 0.281 L-Arginine + 0.229 L-Asparagine + 0.229 L-Aspartate + 45.7318 ATP + 0.000129 Cardiolipin (Ecoli) + 6e-06 Coenzyme A + 0.126 CTP + 0.087 L-Cysteine + 0.0247 DATP + 0.0254 DCTP + 0.0254 DGTP + 0.0247 DTTP + 1e-05 Flavin adenine dinucleotide oxidized + 0.25 L-Glutamine + 0.25 L-Glutamate + 0.582 Glycine + 0.154 Glycogen + 0.203 GTP + 45.5608 H2O + 0.09 L-Histidine + 0.276 L-Isoleucine + 0.428 L-Leucine + 0.0084 Lipopolysaccharide (Ecoli) + 0.326 L-Lysine + 0.146 L-Methionine + 0.00215 Nicotinamide adenine dinucleotide + 5e-05 Nicotinamide adenine dinucleotide - reduced + 0.00013 Nicotinamide adenine dinucleotide phosphate + 0.0004 Nicotinamide adenine dinucleotide phosphate - reduced + 0.001935 Phosphatidylethanolamine (ecoli) + 0.0276 Peptidoglycan subunit of Escherichia coli + 0.000464 Phosphatidylglycerol (Ecoli) + 0.176 L-Phenylalanine + 0.21 L-Proline + 5.2e-05 Phosphatidylserine (Ecoli) + 0.035 Putrescine + 0.205 L-Serine + 0.007 Spermidine + 3e-06 Succinyl-CoA + 0.241 L-Threonine + 0.054 L-Tryptophan + 0.131 L-Tyrosine + 0.003 UDPglucose + 0.136 UTP + 0.402 L-Valine -> 45.5608 ADP + 45.5603 H+ + 45.5628 Phosphate + 0.7302 Diphosphate | cytosol | - | - | -